Drug: Butopamine (USAN/INN)
KEGG drug D03195

## Properties
Formula: C18H23NO3
Exact mass: 301.1678
Mol weight: 301.38

## Efficacy
Cardiotonic, beta1-Adrenergic receptor agonist

## Targets
ADRB1

## Pathways of the targets
Calcium signaling pathway (hsa04020)
Neuroactive ligand-receptor interaction (hsa04080)
Adrenergic signaling in cardiomyocytes (hsa04261)
Salivary secretion (hsa04970)

## Interactions
Drug interaction

## Class
Cardiovascular agent
DG01703  Cardiotonic
DG01699  Catecholamine cardiotonic
DG01456  Adrenergic receptor agonist
DG01455  beta-Adrenergic receptor agonist
DG01451  beta1-Adrenergic receptor agonist

## Classification
Drug groups > Cardiovascular agent > DG01703  Cardiotonic > DG01699  Catecholamine cardiotonic
Drug groups > Cardiovascular agent > DG01456  Adrenergic receptor agonist > DG01455  beta-Adrenergic receptor agonist > DG01451  beta1-Adrenergic receptor agonist
Target-based classification of drugs > G Protein-coupled receptors > Rhodopsin family > Adrenaline > ADRB1

## Comment
Dopamine derivative

## Cross-references
CAS: 66734-12-1
PubChem: 17397349
LigandBox: D03195
NIKKAJI: J18.644I
